# GcvR regulon

Organism: Pseudomonas mendocina ymp
Source: RegPrecise 3
Regulator type: Transcription factor
Regulation mode: activator
Size: 4 genes in 1 operons
Method: comparative genomics reconstruction; positions are relative to the first gene's start codon

Regulated operons:
Operon gcvH-gcvP-glyA-gcvT
  Sites: CTGTATCGATATCGATCCAC at -258 (score 5.8); CCGTAACGATTTAGCAACAA at -239 (score 4.7); TCGTATCGATATCGTTCCAG at -158 (score 5.7)
  gcvH (Pmen_1346): Glycine cleavage system H protein
  gcvP (Pmen_1345): Glycine dehydrogenase [decarboxylating] (glycine cleavage system P protein) (EC 1.4.4.2)
  glyA (Pmen_1344): Serine hydroxymethyltransferase (EC 2.1.2.1)
  gcvT (Pmen_1343): Aminomethyltransferase (glycine cleavage system T protein) (EC 2.1.2.10)

Biological process: Glycine metabolism
Effector: Glycine
Regulator family: TyrR
Regulator locus tag: Pmen_1348
Regulog: GcvR - Pseudomonadales
